Organism: Bacillus thuringiensis (strain Al Hakam)

Member: Processive diacylglycerol beta-glucosyltransferase, gene ugtP (BALH_0448), UniProt A0R9F0, EC 2.4.1.315
  a 1,2-diacyl-3-O-(beta-D-glucopyranosyl)-sn-glycerol + UDP-alpha-D-glucose = a 1,2-diacyl-3-O-(beta-D-Glc-(1->6)-beta-D-Glc)-sn-glycerol + UDP + H(+) [RHEA:39031]
  a 1,2-diacyl-3-O-(beta-D-Glc-(1->6)-beta-D-Glc)-sn-glycerol + UDP-alpha-D-glucose = a 1,2-diacyl-3-O-(beta-D-Glc-(1->6)-beta-D-Glc-(1->6)-beta-D-Glc)-sn-glycerol + UDP + H(+) [RHEA:39027]
  a 1,2-diacyl-sn-glycerol + UDP-alpha-D-glucose = a 1,2-diacyl-3-O-(beta-D-glucopyranosyl)-sn-glycerol + UDP + H(+) [RHEA:17285]
  Location: Cell membrane
  Evidence for the pathway: by sequence model

Pathway: diglucosyl-diacylglycerol biosynthesis (glycolipid metabolism) in Bacillus thuringiensis (strain Al Hakam).
